Organism: Homo sapiens
Source: HGNC, mainclass

Members (8):
1. TSPY1, TSPY10, TSPY2, TSPY26P, TSPY3, TSPY4, TSPY8, TSPY9

Category: TSPY family